Compound: Pyrantel pamoate
KEGG compound C07389

Properties:
* Formula: C23H16O6. C11H14N2S
* Exact mass: 594.1825
* Mol weight: 594.68

Comment:
* Same as: D00486

Cross-references:
* CAS: 22204-24-6
* PubChem: 9593
* ChEBI: 8655
